Candidate Homo sapiens genes, from OCR of the figure and alias matching: VEGFB, VEGFA, PIGF, RACK1, RAC1

Caption: The possible role of RACK1 in VEGF/Flt1-induced cell migration. By interacting with Flt1, RACK1 plays an important role in VEGF/Flt1-induced cell migration by regulating the activation of the PI3K/Akt but not PLCγ-MAPK signaling pathway. RACK1 regulates the VEGF/Flt1-induced activation of Rac1 and cytoskeletal dynamics.
Paper: RACK1 Regulates VEGF/Flt1-mediated Cell Migration via Activation of a PI3K/Akt Pathway. Feng Wang, et al. J Biol Chem. 2011 Mar 18;286(11):9097-9106. PMC3058986, FIGURE 8
Pathway figure: Possible role of RACK1 in VEGF/Flt1-induced cell migration
